MET10 (SGD:S000001926)
Organism: Saccharomyces cerevisiae S288C
Type: Gene Ontology causal activity model

Annotated activities:
- MET10 acts in sulfate assimilation [PMID 19236486]
Other statements:
- MET10 (contributes to sulfite reductase (NADPH) activity) [PMID 6751400]
- MET10 (part of sulfite reductase complex (NADPH)) [PMID 6751400]